Ortholog: NAD+ diphosphatase
KEGG ortholog K03426
Symbol: NUDT12_13, nudC
EC: 3.6.1.22

Reactions catalysed
* NAD+ + H2O <=> AMP + Nicotinamide D-ribonucleotide (R00103)
* Deamino-NAD+ + H2O <=> AMP + Nicotinate D-ribonucleotide (R03004)
* NADH + H2O <=> AMP + NMNH (R11104)

Pathways
* Nicotinate and nicotinamide metabolism (map00760)
* Metabolic pathways (map01100)
* Peroxisome (map04146)

Functional classification
* Enzymes > 3. Hydrolases > 3.6  Acting on acid anhydrides > 3.6.1  In phosphorus-containing anhydrides > 3.6.1.22  NAD+ diphosphatase

Genes in model organisms
* Homo sapiens (human): NUDT13, NUDT12
* Mus musculus (house mouse): Nudt13, Nudt12
* Caenorhabditis elegans (nematode): ndx-9
* Saccharomyces cerevisiae (budding yeast): NPY1
* Arabidopsis thaliana (thale cress): NUDX19
* Escherichia coli K-12 MG1655: nudC
* Rattus norvegicus (rat): Nudt12, Nudt13
* Danio rerio (zebrafish): nudt12, nudt13
* Schizosaccharomyces pombe (fission yeast): SPOM_SPBC1778.03C
* Oryza sativa japonica (Japanese rice): 4340074
* Mycobacterium tuberculosis H37Rv: nudC
* Pseudomonas aeruginosa PAO1: PA1823

Cross-references
* COG: COG2816
* GO: 0000210

References
* Abdelraheim SR et al. Mammalian NADH diphosphatases of the Nudix family: cloning and characterization of the human peroxisomal NUDT12 protein. Biochem J 374:329-35 (2003) doi:10.1042/BJ20030441
